methanofuran biosynthesis (MetaCyc pathway)

10 reactions in ModelSEED biochemistry, ordered through shared intermediates.

1. H+ + L-Tyrosine => CO2 + Tyramine
  L-tyrosine carboxy-lyase (tyramine-forming), rxn00529; EC 4.1.1.25, 4.1.1.28
2. ATP + L-Glutamate + Tyramine <=> ADP + Phosphate + H+ + gamma-glutamyltyramine
  unnamed reaction, rxn47516; EC 6.3.4.24; dG'0 -2.4 +/- 0.7 kcal/mol (eQuilibrator)
3. gamma-glutamyltyramine + 5-(aminomethyl)-3-furanmethanol diphosphate => PPi + 4-[N-gamma-L-glutamyl-)-p-(beta-aminoethyl)phenoxy-methyl]-2-(aminomethyl)furan
  unnamed reaction, rxn41725; EC 2.5.1.131
4. HTCA + 4-[N-gamma-L-glutamyl-gamma-L-glutamyl-)-p-(beta-aminoethyl)phenoxy-methyl]-2-(aminomethyl)furan <=> H2O + Methanofurans
  RXN-8123.c, rxn24634
5. 2 H2O + methanofuran b => 2 L-Glutamate + 4-[N-gamma-L-glutamyl-)-p-(beta-aminoethyl)phenoxy-methyl]-2-(aminomethyl)furan
  unnamed reaction, rxn42902
6. 2 Glyceraldehyde3-phosphate => 2 H2O + Phosphate + 2-furaldehyde phosphate
  unnamed reaction, rxn43971; EC 4.2.3.153
7. Amino-Acids-20 + 2-furaldehyde phosphate <=> 2-Oxo-carboxylates + 2-methylamine-furan phosphate
  RXN-8119.c, rxn24630
8. ATP + 2-methylamine-furan phosphate <=> ADP + 5-(aminomethyl)-3-furanmethanol diphosphate
  unnamed reaction, rxn48557; EC 2.7.4.31
9. 6 H2O + methanofuran d => 6 L-Glutamate + 4-[N-gamma-L-glutamyl-)-p-(beta-aminoethyl)phenoxy-methyl]-2-(aminomethyl)furan
  unnamed reaction, rxn45023
10. L-Alanine + 2-furaldehyde phosphate <=> Pyruvate + 2-methylamine-furan phosphate
  unnamed reaction, rxn47122; EC 2.6.1.108; dG'0 0.4 +/- 0.5 kcal/mol (eQuilibrator)

Classes: Cofactor, Prosthetic Group, Electron Carrier, and Vitamin Biosynthesis